Pathway figure: Establishment of a new chemical pathway for the enantiospecific synthesis of steroids
Paper: Synthetic nat- or ent-Steroids in as Few as Five Chemical Steps: An enantiospecific, convergent and flexible route from epichlorohydrin. Wan Shin Kim, et al. Nat Chem. 2018 Jan;10(1):70-77. PMC5821131, Figure 3

Caption: Establishment of a new chemical pathway for the enantiospecific synthesis of steroids. a, Establishment of a synthesis pathway from optically active epichlorohydrin to an enantiodefined estrane by way of a metallacycle-mediated annulative cross-coupling and an acid-mediated vinylcyclopropane rearrangement cascade. b, Proposed mechanism for the metallacycle-mediated annulative cross-coupling reaction.
